BBSome complex
Organism: Mus musculus
Complex Portal accession: CPX-1909

The BBSome complex is thought to function as a coat complex required for sorting of specific membrane proteins to the primary cilia. The BBSome complex is required for ciliogenesis but is dispensable for centriolar satellite function. This ciliogenic function is mediated in part by the Rab8 GDP/GTP exchange factor (P55258/P61028), which localizes to the basal body and contacts the BBSome. Rab8(GTP) enters the primary cilium and promotes extension of the ciliary membrane. Firstly the BBSome associates with the ciliary membrane and binds to Rab3ip/Rabin8, the guanosyl exchange factor (GEF) for Rab8 and then the Rab8-GTP localizes to the cilium and promotes docking and fusion of carrier vesicles to the base of the ciliary membrane. The BBSome complex, together with the Ltzl1, controls Smo ciliary trafficking and contributes to the sonic hedgehog pathway regulation.

Gene Ontology: cilium assembly (GO:0060271); BBSome (GO:0034464); ciliary membrane (GO:0060170)

Components:
- Bbip1 (UniProt J3QMK2)
- Bbs1 (BBSome complex member BBS1, UniProt Q3V3N7)
- Bbs9 (Protein PTHB1, UniProt Q811G0)
- Bbs4 (BBSome complex member BBS4, UniProt Q8C1Z7)
- Bbs7 (BBSome complex member BBS7, UniProt Q8K2G4)
- Ttc8 (Tetratricopeptide repeat protein 8, UniProt Q8VD72)
- Bbs2 (BBSome complex member BBS2, UniProt Q9CWF6)
- Bbs5 (BBSome complex member BBS5, UniProt Q9CZQ9)

Evidence: biological system reconstruction evidence based on inference from background scientific knowledge used in manual assertion (ECO:0005547)
References: PMID 19549489, PMID 20080638, PMID 17574030